Ortholog: MICAL-like protein 1
KEGG ortholog K19948
Symbol: MICALL1

[Functional classification]
  KEGG Orthology (KO) > Brite Hierarchies > Protein families: genetic information processing > Membrane trafficking
  Membrane trafficking > Exocytosis > Small GTPases and associated proteins > Rab associated proteins
  Membrane trafficking > Protein recycling > Rab GTPases and associated proteins > Other Rab GTPase associated proteins

[Genes in model organisms]
  Homo sapiens (human): MICALL1
  Mus musculus (house mouse): Micall1
  Drosophila melanogaster (fruit fly): Dmel_CG11259
  Rattus norvegicus (rat): Micall1
  Danio rerio (zebrafish): micall1a

[References]
  Abou-Zeid N et al. MICAL-like1 mediates epidermal growth factor receptor endocytosis. Mol Biol Cell 22:3431-41 (2011) PMID:21795389
